MNXR144421: reaction in the MetaNetX namespace

Reaction: D-glucopyranose 1-phosphate + Glyceric acid 1,3-biphosphate = 5 H(+) + D-glucose 1,6-bisphosphate + (2R)-3-phosphoglycerate
Mass and charge balanced.
Compounds:
- D-glucopyranose 1-phosphate (MNXM1364212; chebi:57629), C6H11O9P, charge -2, SMILES O=P([O-])([O-])OC1O[C@H](CO)[C@@H](O)[C@H](O)[C@H]1O
- Glyceric acid 1,3-biphosphate (MNXM1364465; chebi:89363), C3H8O10P2, charge 0, SMILES O=C(OP(=O)(O)O)C(O)COP(=O)(O)O
- H(+) (MNXM1; mnx:PROTON), H, charge 1, SMILES [H+]
- D-glucose 1,6-bisphosphate (MNXM7242; chebi:58232), C6H10O12P2, charge -4, SMILES O=C[C@H](OP(=O)([O-])[O-])[C@@H](O)[C@H](O)[C@H](O)COP(=O)([O-])[O-]
- (2R)-3-phosphoglycerate (MNXM727604; chebi:58272), C3H4O7P, charge -3, SMILES O=C([O-])[C@H](O)COP(=O)([O-])[O-]
EC numbers: 2.7.1.106 (glucose-1,6-bisphosphate synthase); 5.4.2.2 (phosphoglucomutase (alpha-D-glucose-1,6-bisphosphate-dependent))

The same reaction in each source database:
- SABIO-RK 1795: Glycerate 1,3-bisphosphate + D-Glucose 1-phosphate = Glycerate 3-phosphate + D-Glucose 1,6-bisphosphate
